# Uncarine E
KEGG compound C17597

Properties:
  Formula: C21H24N2O4
  Exact mass: 368.1736
  Mol weight: 368.43

Cross-references:
  CAS: 5171-37-9
  PubChem: 96023942
  KNApSAcK: C00025221
  NIKKAJI: J17.858F
